Regulon: FucR regulon
Organism: Bacteroides cellulosilyticus DSM 14838
Source: RegPrecise 3
Regulator type: Transcription factor
Regulation mode: repressor
Size: 1 genes in 1 operons
Method: comparative genomics reconstruction; positions are relative to the first gene's start codon
Biological process: Fucose utilization
Effector: Fucose
Regulator family: GntR/Others
Regulator locus tag: BACCELL_04988
Regulog: FucR - Bacteroidaceae

Regulated operons:
Operon fucR
  Site: CTTTGCACCAGCACAGTTCAGCACAG at -69 (score 6.3)
  fucR (BACCELL_04988): Transcriptional regulator of fucose utilization, GntR family
